4-amino-2-methyl-5-diphosphomethylpyrimidine biosynthesis in Acinetobacter baylyi ADP1
Subsystem of OptFlux repository model iAbaylyiV4, a genome-scale metabolic model of Acinetobacter baylyi ADP1. It holds 2 reactions and 2 genes.
The model file names no subsystems; reactions are grouped by the subsystem or pathway that their identifiers have in BiGG, VMH, KEGG or MetaCyc, so a group may be only a fragment of its pathway.

1. 4-amino-2-methyl-5-phosphomethylpyrimidine synthetase (PYRIMSYN1-RXN)
   5'-phosphoribosyl-5-aminoimidazole + h2o ⇌ 2 formate + 4-amino-5-hydroxymethyl-2-methylpyrimidine-phosphate  (cytosol)
   Genes: thiC

2. phosphomethylpyrimidine kinase (PYRIMSYN3-RXN)
   atp + 4-amino-5-hydroxymethyl-2-methylpyrimidine-phosphate ⇌ adp + 4-amino-5-hydroxymethyl-2-methylpyrimidine-pyrophosphate  (cytosol)
   Genes: ACIAD_RS04040